SARS-CoV-2 infection and signaling pathways as potential targets for treatment
COVID-19 vaccines: The status and perspectives in delivery points of view. Jee Young Chung, et al. Adv Drug Deliv Rev. 2020 Dec 24 ;170:1-25. PMC7759095, F4

Schematic representation of SARS-CoV-2 infection and signaling pathways as potential targets for treatment. SARS-CoV-2 binds to ACE2 and TMPRSS2 receptors through the S protein resulting in viral-host membrane fusion. Umifenovir and camostat mesylate inhibit the fusion process of viral entry. Virus enters the cells by endocytosis, and chloroquine and hydroxychloroquine inhibit the endosomal acidification and interfere with glycosylation of ACE2. The viral RNA is released and translated to essential viral polyproteins, 3CLpro and PLpro. Lopinavir/Ritonavir inhibits the activity of 3CLpro. Viral replication requires the RNA polymerase and remdesivir incorporates into nascent viral RNA causing RNA synthesis arrest, preventing viral replication. SARS-CoV-2 infection induces a massive release of cytokines including IL6, IL-1β, and IL-1 and increases the activation of NF-κB and JAK-STAT signaling pathways. Tocilizumab and sarilumab bind to membrane and soluble IL-6 receptors suppressing the JAK-STAT signaling pathway and attenuating inflammatory processes. Baricitinib and ruxolitinib inhibit the kinase activities of JAK1 and JAK2 and anakinra, an IL-1 receptor antagonist, reduces hyperinflammation and respiratory distress.

Candidate Homo sapiens genes, from OCR of the figure and alias matching: ACE, TMPRSS2, ACE2
